TACR2: pathway-derived functional interactions
Reactome functional interaction network. Organism: Homo sapiens.

- TACR2 is acted on by [catalysis, shared input] CYSLTR1, CYSLTR2.
- TACR2 is functionally linked, without direction, to [same complex, shared input] GNA11, GNA14, GNA15, GNAQ, GNB1, GNG2, TAC1.